Organism: Nicotiana tabacum (Common tobacco)

Sub-pathway: malonyl-CoA from acetyl-CoA
Step 1 of 1: Acetyl-coenzyme A carboxylase carboxyl transferase subunit beta, chloroplastic, gene accD, UniProt P12219, EC 2.1.3.15
  N(6)-carboxybiotinyl-L-lysyl-[protein] + acetyl-CoA = N(6)-biotinyl-L-lysyl-[protein] + malonyl-CoA [RHEA:54728]
  Cofactors: Zn(2+)
  Location: Plastid, chloroplast stroma
  Evidence for the pathway: by sequence model

Pathway: malonyl-CoA biosynthesis (lipid metabolism) in Nicotiana tabacum (Common tobacco).
